Vitamin E
Cavia porcellus, Comparative Toxicogenomics Database, MeSH D014810

Vitamin E results in increased activity of protein:
- CTSB (PMID 7099197)

Effects on cell and tissue processes:
- Vitamin E inhibits the reaction [Sevoflurane results in increased membrane lipid catabolic process], in Microsomes, Liver (PMID 7899258)
